L-ascorbate (Homo sapiens): relations recorded in HumanCyc
These relations were computed from reaction records, so a cited paper may support only one of the underlying steps.

L-ascorbate is used to produce peptidylamidoglycolate.
L-ascorbate reacts with hydrogen peroxide.